RHEA:10228: citrate = cis-aconitate + H2O

Left side:
- citrate [citrate(3−)]: CHEBI:16947; formula C6H5O7, charge -3; SMILES O=C([O-])CC(O)(CC(=O)[O-])C(=O)[O-]
Right side:
- cis-aconitate [cis-aconitate(3−)]: CHEBI:16383; formula C6H3O6, charge -3; SMILES O=C([O-])/C=C(/CC(=O)[O-])C(=O)[O-]
- H2O [water]: CHEBI:15377; formula H2O, charge 0; SMILES O
Reaction SMILES (left to right): O=C([O-])CC(O)(CC(=O)[O-])C(=O)[O-]>>O=C([O-])/C=C(/CC(=O)[O-])C(=O)[O-].[H]O[H]
Status: approved, chemically balanced.
Cross-references: EcoCyc ACONITATEDEHYDR-RXN; MetaCyc ACONITATEDEHYDR-RXN; KEGG R01325
Comment: RHEA:10228 part of RHEA:10336

Enzymes curated in Swiss-Prot (14 proteins, 10 organisms):
- Bacillus subtilis (strain 168): mmgE, Citrate/2-methylcitrate dehydratase (P45859; experimental; PMID:28956599)
- Bos taurus (Bovine): ACO2, Aconitate hydratase, mitochondrial (P20004; physiological direction left-to-right; experimental; PMID:1334546); ACO1, Cytoplasmic aconitate hydratase (Q0VCU1; physiological direction left-to-right; experimental; PMID:1334546)
- Streptomyces viridochromogenes (strain DSM 40736 / JCM 4977 / BCRC 1201 / Tue 494): acnA, Aconitate hydratase A (D9X0I3; experimental; PMID:23116164)
- Dictyostelium discoideum (Social amoeba): aco2, Probable aconitate hydratase, mitochondrial (Q54XS2; physiological direction left-to-right; by similarity)
- Gallus gallus (Chicken): ACO1, Cytoplasmic aconitate hydratase (Q90875; physiological direction left-to-right; by similarity)
- Homo sapiens (Human): ACO1, Cytoplasmic aconitate hydratase (P21399; physiological direction left-to-right; by similarity); ACO2, Aconitate hydratase, mitochondrial (Q99798; physiological direction left-to-right; by similarity)
- Mus musculus (Mouse): Aco1, Cytoplasmic aconitate hydratase (P28271; physiological direction left-to-right; by similarity); Aco2, Aconitate hydratase, mitochondrial (Q99KI0; physiological direction left-to-right; by similarity)
- Oryctolagus cuniculus (Rabbit): ACO1, Cytoplasmic aconitate hydratase (Q01059; physiological direction left-to-right; by similarity)
- Rattus norvegicus (Rat): Aco1, Cytoplasmic aconitate hydratase (Q63270; physiological direction left-to-right; by similarity); Aco2, Aconitate hydratase, mitochondrial (Q9ER34; physiological direction left-to-right; by similarity)
- Sus scrofa (Pig): ACO2, Aconitate hydratase, mitochondrial (P16276; physiological direction left-to-right; by similarity)

Literature: PMID:28956599, PMID:13126098, PMID:8151704
